Reaction: 8-oxo-dGTP (MNXM1363616) = dGTP (MNXM344) + H2O (WATER)
Not balanced or not checked.
Compounds:
- 8-oxo-dGTP (MNXM1363616; chebi:77896), C10H12N5O14P3, charge -4, SMILES NC1=NC2=C(NC(=O)N2[C@H]2C[C@H](O)[C@@H](COP(=O)([O-])OP(=O)([O-])OP(=O)([O-])[O-])O2)C(=O)N1
- dGTP (MNXM344; chebi:61429), C10H12N5O13P3, charge -4, SMILES NC1=NC2=C(N=CN2[C@H]2C[C@H](O)[C@@H](COP(=O)([O-])OP(=O)([O-])OP(=O)([O-])[O-])O2)C(=O)N1
- H2O (WATER; mnx:WATER), H2O, charge 0, SMILES [H]O[H]

The same reaction in each source database:
- BiGG: H2O H2O + 8-oxo-dGTP = DGTP C10H12N5O13P3 + 2 Hydroxide ion HO

Names: RXN-11410

Source identifiers: BiGG DGTP8OXO
MetaNetX MNXR155774
